# PRD class homeoboxes and pseudogenes
Organism: Homo sapiens
Source: HGNC, mainclass

Members (59):
1. ALX1, ALX3, ALX4, ARGFX, ARX, CRX, DMBX1, DPRX, DRGX, DUX4L2, DUX4L3, DUX4L4, DUX4L5, DUX4L6, DUX4L7, DUX4L9, DUXA, DUXB, ESX1, GSC, GSC2, HESX1, HOPX, ISX, LEUTX, MIXL1, NOBOX, OTP, OTX1, OTX2, PAX2, PAX3, PAX4, PAX5, PAX6, PAX7, PAX8, PHOX2A, PHOX2B, PITX1, PITX2, PITX3, PROP1, PRRX1, PRRX2, RAX, RAX2, RHOXF1, RHOXF2, RHOXF2B
2. SEBOX, SHOX, SHOX2, TPRX1, TPRX2, TPRXL, UNCX, VSX1, VSX2